L-methionine biosynthesis via de novo pathway in Corynebacterium flavescens

Class: Amino-acid biosynthesis

Sub-pathway: L-homoserine from L-aspartate
Step 1 of 3: Aspartokinase, gene lysC, UniProt P41398, EC 2.7.2.4
  L-aspartate + ATP = 4-phospho-L-aspartate + ADP [RHEA:23776]
  Regulation: Low feedback inhibition by lysine and threonine. The decreased sensitivity of C.flavum, as compared to C.glutamicum, is probably due to the Asp-345-Gly sequence difference.
  Function: Catalyzes the phosphorylation of the beta-carboxyl group of aspartic acid with ATP to yield 4-phospho-L-aspartate, which is involved in the branched biosynthetic pathway leading to the biosynthesis of amino acids lysine, threonine, isoleucine and methionine.
Step 2 of 3: Aspartate-semialdehyde dehydrogenase, gene asd, UniProt P41400, EC 1.2.1.11
  L-aspartate 4-semialdehyde + phosphate + NADP(+) = 4-phospho-L-aspartate + NADPH + H(+) [RHEA:24284]
  Function: Catalyzes the NADPH-dependent formation of L-aspartate-semialdehyde (L-ASA) by the reductive dephosphorylation of L-aspartyl-4-phosphate.
  Evidence for the pathway: by sequence model
